Transcription factor: PAX1 (paired box 1)
Organism: Homo sapiens
Source: CollecTRI
Content: signed transcription factor to target gene interactions collected from curated and text-mined resources

Activated targets (1):
- PDGFRA (platelet derived growth factor receptor alpha): ExTRI, GEREDB, TRRUST; PMID 9826722

Targets with no sign in the literature, counted as activated by default (5):
- EYA1 (EYA transcriptional coactivator and phosphatase 1): ExTRI; PMID 16109395, 23874334
- NKX2-2 (NK2 homeobox 2): ExTRI; PMID 14504237
- NKX3-2 (NK3 homeobox 2): ExTRI; PMID 12490554, 15024065
- PAX1 (paired box 1): ExTRI; PMID 14504237, 7645756
- TGFB3 (transforming growth factor beta 3): GEREDB; PMID 16781676
